Caption: Proposed Reaction Pathway for the Synthesis of BA-hex and its Intermediates
Paper: Strategies to Enhance
the Reaction Efficiency: A Model
Study Using Bisphenol A, Hexylamine, and Formaldehyde for the Synthesis
of 1,3-Benzoxazine Monomer. María Laura Salum, et al. ACS Omega. 2025 Sep 17;10(38). PMC12489680, F2
Pathway figure: Proposed Reaction Pathway for the Synthesis of BA-hex and its Intermediates
